A microbial biotransformation rule
Aerobic Likelihood: Neutral
EAWAG-BBD Reaction(s):
- N-Cyclohexylisocyanide (C#[N+]C1CCCCC1) + H2O => N-Cyclohexylformamide (O=CNC1CCCCC1); catalysed by isonitrile hydratase (EC 4.2.1.103); reference: Goda M, Hashimoto Y, Takase M, Herai S, Iwahara Y, Higashibata H, Kobayashi M. J Biol Chem (2002) 277(48): 45860-5.
Similarities:
bt0028: Cyanamide --> Urea derivative
bt0443: Cyanohydrin --> Aldehyde
Enzymes whose known reactions match this rule in silico (enviLink): isonitrile hydratase (EC 4.2.1.103).

Rule bt0298: substituted Isonitrile -> N-substituted Formamide.